# AT1G22810 regulon

Organism: Arabidopsis thaliana
Source: AGRIS AtRegNet

Targets (1):
- VND7 (AT1G71930), vascular related NAC-domain protein 7: direct, Taylor-Teeples et al. 2014, PMID 25533953

Regulator gene: Integrase-type DNA-binding superfamily protein
